PGD
Organism: Homo sapiens
Identifier: P52209
Protein name: 6-phosphogluconate dehydrogenase, decarboxylating

Regulation collected from pathway and interaction resources:
- FYN (Tyrosine-protein kinase Fyn) activates PGD [PhosphoSite, SIGNOR, iPTMnet; PMID 30824700]
- AR (Androgen receptor) regulates transcription of PGD [HTRIdb; PMID 20610535]
- ESR2 (Estrogen receptor beta) regulates transcription of PGD [PAZAR; PMID 21235772]
- NFE2L2 (Nuclear factor erythroid 2-related factor 2) induces transcription of PGD [ReMap, SIGNOR, DoRothEA confidence D; PMID 22789539]
- SMARCA4 (SWI/SNF-related matrix-associated actin-dependent regulator of chromatin subfamily A member 4) regulates transcription of PGD [PAZAR; PMID 19505939]
- hsa-miR-1-3p targets the mRNA of PGD [miRTarBase; PMID 23921124]
- hsa-miR-206 targets the mRNA of PGD [miRTarBase; PMID 23921124]
- Phosphorylation at Tyr481 by FYN [PhosphoSite, SIGNOR; PMID 30824700]
- Binding partners, no direction known: GBE1 [HPRD, SPIKE; PMID 16169070]; NAA38 [HPRD, SPIKE; PMID 15231747, 17145710]

Intercellular roles and location: intracellular
SIGNOR pathways: Pentose phosphate pathway